Pathway figure: Amicis Omnia Sunt Communia: NFKB Inhibition as an Alternative to Overcome Osteosarcoma Heterogeneity
Paper: Amicis Omnia Sunt Communia: NF-κB Inhibition as an Alternative to Overcome Osteosarcoma Heterogeneity. Mariana Medeiros, et al. Pharmaceuticals (Basel). 2024 Jun;17(6). PMC11206879, F2
Text mining of the figure suggests these Homo sapiens genes: TLR1, TLR2, TLR3, TLR4, TLR5, TLR6, TLR7, TLR8, TLR9, TLR10, TNFRSF1A, IKBKG, IKBKB, CHUK, LTB, TNFRSF13C, CUX1, NFKB2, OAS3, PMEL, SART3, TPX2, SND1, ASCC2, MAP3K14, MAP4K4, SETBP1, BTRC, RELB, CD40, ARHGEF7, ASCC1, H3P40, RELA, SYT1, GORASP1, WNK1, FKBP4, GTF2H4, PMPCB, PSIP1, H3P42

Caption: (A) The canonical activation of the NF-κB pathway begins with the activation of receptors located on the cell surface (toll-like receptors, TLR; receptor tyrosine kinases, RTK; and tumor necrosis factor receptors, TNFR, for instance), which then emit signals through adaptor proteins to activate the IkB kinase (IKK) complex (composed of IKK-α, the catalytic subunit IKK-β, and the regulatory subunit NEMO). Once activated, the IKK complex catalyzes the polyubiquitination and the phosphorylation of the IkBs leading to their degradation by proteasome 26S. After this, the NF-κB dimers that are released from their inhibitors and translocate to the nucleus, where they activate the transcription of many genes through binding to the consensus sequence 5′-GGGRN W YYCC-3′ (R = purine base, N = any base, W = adenine or thymine, and Y = pyrimidine base). Alternatively, the non-canonical signaling cascade begins with the activation of LT-β or BAFF receptors, which emit signals through the cytoplasm leading to the phosphorylation of the NIK protein, which, in turn, phosphorylates the IKK complex (formed by only two IKK-α subunits). Once activated, this complex phosphorylates NF-κB2/p100, in two C-terminal sites, leading to its proteolytic cleavage. This process partially degrades p100 into p52. Subsequently, the NF-κB dimer is released and translocates to the nucleus, activating gene transcription. (B) In cancer cells, mutations, gene amplification and gene fusions involving its subunits, or interplay with other dysregulated signaling pathways may lead to the constitutive activation of NF-κB which contributes to cancer development and progression by increasing the expression of genes associated with antiapoptosis, survival, chemo- and radioresistance, adherence, invasion, and metastasis. This figure was created using Servier Medical Art templates, which are licensed under a Creative Commons Attribution 3.0 Unported License; https://smart.servier.com accessed on 10 April 2024
